Pathway figure: Switching the reaction pathway through controlling the captodative stabilization of radicals
Paper: A Biomimetic Route for the Construction of the [4+2] and [3+2] Core Skeletons of the Dimeric Pyrrole-Imidazole Alkaloids and the Asymmetric Synthesis of Ageliferins. Xiao Wang, et al. J Am Chem Soc. ;134(45):18834-18842. PMC3498534, S5
